Reaction: 3,8'-biflaviolin (MNXM1369807) + 2 an oxidized ferredoxin [iron-sulfur] cluster (MNXM178) + 2 H2O (WATER) = 2 flaviolin (MNXM1372540) + 2 a reduced ferredoxin [iron-sulfur] cluster (MNXM169) + H(+) (MNXM1) + O2 (MNXM735438)
Mass and charge balanced.

The same reaction in each source database:
- KEGG: 2 Flaviolin + 2 Reduced ferredoxin + 2 H+ + Oxygen <=> 3,8'-Biflaviolin + 2 Oxidized ferredoxin + 2 H2O
- MetaCyc: 2 flaviolin + 2 a reduced ferredoxin [iron-sulfur] cluster + dioxygen + 2 H+ => 3,8'-biflaviolin + 2 an oxidized ferredoxin [iron-sulfur] cluster + 2 H2O

Names: flaviolin,reduced ferredoxin:oxygen oxidoreductase; biflaviolin synthase
EC numbers: 1.14.19.69 (biflaviolin synthase)
Source identifiers: KEGG R08913, MetaCyc RXN-9933
MetaNetX MNXR151939
